MTAP (Homo sapiens): relations recorded in Comparative Toxicogenomics Database
This database curates links between chemicals and genes. Its gene-to-gene pairs are inferred by rule, often only because both genes are linked to the same chemical, so the cited papers may not show a direct effect.

MTAP has its expression controlled by FGF2 [PMID 37664457]; NOG [PMID 27188386].
MTAP has its state changed by ABCC1 [PMID 12018890, 23052202, 26598702]; AQP9 [PMID 15336539, 16968895, 19100828, 23563754, 25953102, 26598702]; CSF3 [PMID 22940758, 26598702]; OGA; SLC2A1 [PMID 17064664, 26598702].
MTAP is affected by 1-chloro-2,4-dinitrobenzene; 2,2',4,4'-Tetrabromodiphenyl ether [PMID 31675489]; 2-methylcholine [PMID 21179406]; 5-fluorouracil [PMID 16510598]; Arsenic Trioxide [PMID 19364129, 22521957, 26598702]; Bisphenol B [PMID 34186270]; CGP 52608 [PMID 28238834]; Copper [PMID 20971185]; acrolein [PMID 32699268]; acrylamide [PMID 32763439]; alpha-pinene [PMID 32699268]; aristolochic acid A [PMID 33212167]; benzo[a]pyrene [PMID 19770486, 20064835, 27901495]; bisphenol A [PMID 31675489]; bisphenol F [PMID 34186270]; cyclosporin A [PMID 25270620, 25562108]; dorsomorphin [PMID 27188386]; doxorubicin [PMID 29803840]; enzyme inhibitor [PMID 23301498]; ethyl methanesulfonate [PMID 23649840]; formaldehyde [PMID 23649840]; ivermectin [PMID 32959892]; methotrexate [PMID 24449571]; methyl methanesulfonate [PMID 23649840]; methylmercury chloride [PMID 28001369].
MTAP is affected by ozone [PMID 32699268]; paracetamol [PMID 21420995, 33387578]; sodium arsenite [PMID 33939924]; tanespimycin [PMID 31370342]; temozolomide [PMID 31758290]; trichostatin A [PMID 24935251, 26272509, 27188386]; urethane [PMID 28818685]; valproic acid [PMID 23179753, 26272509, 27188386, 29154799]; volatile organic compound [PMID 32699268]; vorinostat [PMID 27188386].
MTAP is in a complex with CAPRIN1; RORA.